galactofuranosyl(30)-rhamanosyl-N-acetylglucosamyl-undecaprenyl diphosphate (M tb) (cpd15955) in ModelSEED biochemistry

formula C249H415NO167P2, charge -2, mass 6151.0

BiGG galfragund

Formed in:
- H2O + 30 UDP-D-galacto-1,4-furanose + rhamanosyl-N-acetylglucosamyl-undecaprenyl diphosphate <=> 30 UDP + 30 H+ + galactofuranosyl(30)-rhamanosyl-N-acetylglucosamyl-undecaprenyl diphosphate (M tb) (rxn10687)
Consumed in:
- decaprenylphosphoryl-beta-D-arabinofuranose + galactofuranosyl(30)-rhamanosyl-N-acetylglucosamyl-undecaprenyl diphosphate (M tb) <=> arabinofuranose-galactofuranosyl(30)-rhamanosyl-N-acetylglucosamyl-undecaprenyl diphosphate (M tb) + (E,E,E,E,E,E,E,Z,Z) decaprenyl phosphate (rxn10690)